The Human SARS Coronavirus Viroporin (SARS-VP) Family (TC 1.A.57)

Transporter Classification Database family. Class 1: Channels/Pores; subclass 1.A: α-Type Channels.

The severe acute respiratory syndrome-associated coronavirus group 26 (SARS CoV) genome includes Orf3a which codes for a protein, Protein 3a (Protein IX; Protein U276; Acessory Protein 3a) of 274 aas that has 3 putative N-terminal TMSs (residues 1-130) and a C-terminal hydrophilic domain (residues 131-274). It is expressed and is found at the surface of SARS-CoV-infected or 3a-cDNA transfected cells (Lu et al, 2006). It forms a homotetrameric (composed of two homodimers) K+-sensitive channel, with intersubunit disulfide bridges. It is inhibited by Ba2+. It appears to be important for release of the virus from the cell but not for replication of the viral DNA (Lu et al, 2006). Protein 3a may be glycosylated (as in the virion) or nonglycosylated.

Accessory protein 3a interacts with several other SARS CoV proteins. These include protein E, protein-7A, the spike and M proteins and the human small glutamine-rich tetratricopeptide repeat (TPR)-containing protein A [(O43765; 313 aas)]. Viroporins have been reviewed with respect to their structures, functions, and their roles in the life cycle of SARS-CoV-2 (Breitinger et al. 2022).

The SARS CoV envelope small membrane protein E (E protein, sM protein (P59637)) of 76 aas with 1 TMS is the prototype of small homologues (70-90 aas) found in several coronaviruses specific for rats, cats, dogs, mice, people, cows, etc. These include transmissible gastroenteretis virus, mouse hepatitis virus, rat sialodacryoadenitis coronavirus, porcine hemagglutinating encephalomyelitis virus.

The Protein 7a precursor (P59635; protein X4; protein U122; accessory protein 7a) with 122 aas, has 1 TMS and is found in the endoplasmic reticulum/golgi apparatus connecting region as well as in the virion.

Fourteen ORFs are encoded in the severe acute respiratory syndrome-associated coronavirus (SARS-CoV) genome (Lu et al. 2006). This family of proteins has been referred to as the DUF3092 family. Emodin inhibits current through SARS-associated coronavirus 3a protein (Schwarz et al. 2011). The ion channel activity of the 3a protein is linked to its pro-apoptotic function (Chan et al. 2009).

Protein 3a is a 274 amino acid polytopic channel protein with three TMSs encoded by SARS-CoV. Synthetic peptides corresponding to each of its three individual TMSs have been reconstituted into artificial lipid bilayers (Chien et al. 2013). Only TMSs 2 and 3 induced channel activity. Reconstitution of the peptides as TMS1 + TMS3 or TMS2 + TMS3 in a 1: 1 mixture induced membrane activity. In a 1: 1: 1 mixture, channel-like behavior was almost fully restored. Expression of full length 3a and reconstitution into artificial lipid bilayers revealed a weakly cation-selective (PK ≈ 2 PCl ) rectifying channel. In the presence of non-physiological concentrations of Ca2+-ions, channel activity developed.

The sequences of three polytopic viral channel proteins: (i) p7 of HCV and 2B of Polio virus (two TMSs) and (ii) 3a of SARS-CoV (three TMSs were aligned, and the region of overlap was mapped onto structural models of host channels and toxins, focusing on the pore-lining TMSs (Schindler and Fischer 2012). The analysis reveals that p7 and 2B TMSs align with the pore-facing TMS of MscL, and 3a-TMSs align with those of ligand-gated ion channels (Schindler and Fischer 2012).

The reaction catalyzed by SARS-VP is:

Small molecules (in) small molecules (out)